# TyrR regulon

Organism: Actinobacillus succinogenes 130Z
Source: RegPrecise 3
Regulator type: Transcription factor
Regulation mode: activator (repressor)
Size: 3 genes in 2 operons
Method: comparative genomics reconstruction; positions are relative to the first gene's start codon

Regulated operons:
- aroF-tyrA. Site: TCGTACATAAAAATTTACAG at -41 (score 5.4). Genes: aroF (Asuc_1570): 2-keto-3-deoxy-D-arabino-heptulosonate-7-phosphate synthase (EC 2.5.1.54); tyrA (Asuc_1569): Chorismate mutase I (EC 5.4.99.5) / Cyclohexadienyl dehydrogenase (EC 1.3.1.12)(EC 1.3.1.43).
- tyrR. Site: GTGTAAAGATAAGTTGACGT at -80 (score 4.8). Genes: tyrR (Asuc_0958): Transcriptional regulator of aromatic amino acid biosynthesis.

Biological process: Aromatic amino acid metabolism
Effector: Tyrosine; Phenylalanine
Regulator family: TyrR
Regulator locus tag: Asuc_0958
Regulog: TyrR - Pasteurellales
